Aktip (MGI:MGI:3693832)
Organism: Mus musculus
Type: Gene Ontology causal activity model

Annotated activities:
- Aktip acts causally upstream of or within positive regulation of protein binding [PMID 14749367]
- Aktip acts causally upstream of or within positive regulation of protein phosphorylation [PMID 14749367]
Other statements:
- Aktip (located in plasma membrane) [PMID 14749367]